MNXR150397: acyl-CoA:tropine O-acyltransferase

Reaction: CoA + O-Acyltropine = Acyl-CoA + Tropine
Not balanced or not checked.
EC numbers: 2.3.1.185 (tropine acyltransferase)

The same reaction in each source database:
- KEGG R08712 (acyl-CoA:tropine O-acyltransferase): Acyl-CoA + Tropine <=> CoA + O-Acyltropine
